GC
Organism: Homo sapiens

Complexes listed under this subunit:
1. GC x2 [PDB; PDB:1kw2, PDB:1j78, PDB:1j7e]